# A0A0R4J063
Organism: Mus musculus

Receptors in cell-cell communication lists:
A0A0J9YUX1: listed by OmniPath ligrecextra; PMID 16597617
A0A0R4IZY3: listed by OmniPath ligrecextra; PMID 16597617
E9QK53: listed by OmniPath ligrecextra; PMID 16597617
Fgfr1 (Fibroblast growth factor receptor 1): listed by OmniPath ligrecextra; PMID 16597617